# Glutathione S-transferase Mu 3 (gene GSTM3, UniProt P21266, HMDBP00815, locus 1p13.3); also called GST class-mu 3, GSTM3-3, hGSTM3-3

Organism: Homo sapiens
Type: enzyme
EC: 2.5.1.18
Location: Cytoplasm
General function: Involved in glutathione transferase activity
Specific function: Conjugation of reduced glutathione to a wide number of exogenous and endogenous hydrophobic electrophiles. May govern uptake and detoxification of both endogenous compounds and xenobiotics at the testis and brain blood barriers.
Domains: GST_C (PF00043), GST_N (PF02798)

## Reactions
RX+Glutathione = HX+R-S-glutathione (experimental data)
RX+Glutathione = Halide + R-S-Glutathione (experimental data; R03522)
Naphthalene epoxide + Glutathione = (1R)-Hydroxy-(2R)-glutathionyl-1,2-dihydronaphthalene (experimental data; R07002)
(1S,2R)-Naphthalene 1,2-oxide + Glutathione = (1R)-Glutathionyl-(2R)-hydroxy-1,2-dihydronaphthalene (experimental data; R07003)
(1S,2R)-Naphthalene 1,2-oxide + Glutathione = (1S)-Hydroxy-(2S)-glutathionyl-1,2-dihydronaphthalene (experimental data; R07004)
1-Nitronaphthalene-7,8-oxide + Glutathione = 1-Nitro-7-hydroxy-8-glutathionyl-7,8-dihydronaphthalene (experimental data; R07023)
1-Nitronaphthalene-7,8-oxide + Glutathione = 1-Nitro-7-glutathionyl-8-hydroxy-7,8-dihydronaphthalene (experimental data; R07024)
1-Nitronaphthalene-5,6-oxide + Glutathione = 1-Nitro-5-hydroxy-6-glutathionyl-5,6-dihydronaphthalene (experimental data; R07025)
1-Nitronaphthalene-5,6-oxide + Glutathione = 1-Nitro-5-glutathionyl-6-hydroxy-5,6-dihydronaphthalene (experimental data; R07026)
Bromobenzene-3,4-oxide + Glutathione = 3,4-Dihydro-3-hydroxy-4-S-glutathionyl bromobenzene (experimental data; R07069)
Bromobenzene-2,3-oxide + Glutathione = 2,3-Dihydro-2-S-glutathionyl-3-hydroxy bromobenzene (experimental data; R07070)
Benzo[a]pyrene-4,5-oxide + Glutathione = 4,5-Dihydro-4-hydroxy-5-S-glutathionyl-benzo[a]pyrene (experimental data; R07083)
reaction R07084 (experimental data)
2,2-Dichloroacetaldehyde + Glutathione = S-(2,2-Dichloro-1-hydroxy)ethyl glutathione (experimental data; R07091)
reaction R07092 (experimental data)
reaction R07093 (experimental data)
2-(S-Glutathionyl)acetyl chloride + Glutathione = 2-(S-Glutathionyl)acetyl glutathione + Hydrochloric acid (experimental data; R07094)
reaction R07100 (experimental data)
reaction R07113 (experimental data)
reaction R07116 (experimental data)
reaction R08280 (experimental data)
2,3-Epoxyaflatoxin B1 + Glutathione = Aflatoxin B1exo-8,9-epoxide-GSH (experimental data; R09409)

## Associated metabolites
Glutathione (PMID 17372252, 17617661); Sulfate; Water; Hydrochloric acid; alpha-Tocopherol (PMID 18789671); Naphthalene epoxide; (1R)-Hydroxy-(2R)-glutathionyl-1,2-dihydronaphthalene; (1S,2R)-Naphthalene 1,2-oxide; (1R)-Glutathionyl-(2R)-hydroxy-1,2-dihydronaphthalene; (1S)-Hydroxy-(2S)-glutathionyl-1,2-dihydronaphthalene; 1-Nitronaphthalene-7,8-oxide; 1-Nitro-7-hydroxy-8-glutathionyl-7,8-dihydronaphthalene; 1-Nitro-7-glutathionyl-8-hydroxy-7,8-dihydronaphthalene; 1-Nitronaphthalene-5,6-oxide; 1-Nitro-5-hydroxy-6-glutathionyl-5,6-dihydronaphthalene; 1-Nitro-5-glutathionyl-6-hydroxy-5,6-dihydronaphthalene; Bromobenzene-3,4-oxide; 3,4-Dihydro-3-hydroxy-4-S-glutathionyl bromobenzene; Bromobenzene-2,3-oxide; 2,3-Dihydro-2-S-glutathionyl-3-hydroxy bromobenzene; Benzo[a]pyrene-4,5-oxide; 4,5-Dihydro-4-hydroxy-5-S-glutathionyl-benzo[a]pyrene; Benzo[a]pyrene-7,8-diol; 7,8-Dihydro-7-hydroxy-8-S-glutathionyl-benzo[a]pyrene; 2,2-Dichloroacetaldehyde; S-(2,2-Dichloro-1-hydroxy)ethyl glutathione; 1,1-Dichloroethylene epoxide; 2-(S-Glutathionyl)acetyl chloride; Chloroacetyl chloride; S-(2-Chloroacetyl)glutathione; 2-(S-Glutathionyl)acetyl glutathione; Trichloroethylene; S-(1,2-Dichlorovinyl)glutathione; 1,2-Dibromoethane; Hydrogen Ion; Glutathione episulfonium ion; Bromide; 2-Bromoacetaldehyde; S-(Formylmethyl)glutathione; Aldophosphamide; 4-Glutathionyl cyclophosphamide; 2,3-Epoxyaflatoxin B1; Aflatoxin B1exo-8,9-epoxide-GSH

## Pathways
Chemical carcinogenesis - DNA adducts (map05204); Drug metabolism - cytochrome P450 (map00982); Glutathione metabolism (map00480); Metabolism of xenobiotics by cytochrome P450 (map00980)

## Gene Ontology
Biological process: establishment of blood-nerve barrier; xenobiotic catabolic process; response to estrogen stimulus; glutathione metabolic process; cellular detoxification of nitrogen compound; nitrobenzene metabolic process
Cellular component: cytoplasm
Function: catalytic activity; transferase activity; transferase activity, transferring alkyl or aryl (other than methyl) groups; glutathione transferase activity
Molecular function: glutathione binding; glutathione transferase activity; protein homodimerization activity
Process: metabolic process

## References
PMID 15489334, PMID 8373352, PMID 2345169, PMID 9882431, PMID 8218382, PMID 10587441